MAP2K2 (mitogen-activated protein kinase kinase 2)
Signalling relations curated in SPIKE. Organism: Homo sapiens.

Member of: MKK1/2 (family); MEK2:ERK-2 (complex)
Upstream: MAP3K8 activates (+) MAP2K2 by phosphorylation [Rousseau 2008, PMID 18187448]
Upstream: MAP2K2 activates (+) MAP2K2 by phosphorylation [Zheng 1993, PMID 8226933]
Upstream: ARAF activates (+) MAP2K2 by phosphorylation [Junttila 2008, PMID 18039929]
Upstream: RAF1 activates (+) MAP2K2 by phosphorylation [Junttila 2008, PMID 18039929]
Upstream: BRAF activates (+) MAP2K2 by phosphorylation [Junttila 2008, PMID 18039929]
Downstream: MAP2K2 activates (+) MAPK3 by phosphorylation [Bissonauth 2006, PMID 16887817] [Rescan 2001, PMID 11251083] [Zheng 1993, PMID 8226933]
Downstream: MAP2K2 activates (+) MAP2K2 by phosphorylation [Zheng 1993, PMID 8226933]
Downstream: MAP2K2 activates (+) ERK by phosphorylation, acting on MAPK6 [Junttila 2008, PMID 18039929]
Downstream: MAP2K2 activates (+) MAPK1 by phosphorylation [Junttila 2008, PMID 18039929]
Interacts with: MAP2K2 (Y2H) [PMID 11909642]; MAP2K2 (Y2H) [PMID 11909642]; RAF1 (IP) [PMID 16189514]; ZHX2 (Y2H) [PMID 11909642]; MCC (Y2H) [PMID 17145710]; ARAF (IP) [PMID 11909642, 16189514]; COPS5 (Y2H) [PMID 18624398]; CNKSR1 (Y2H) [PMID 11909642]; KSR1 (Y2H) [PMID 17145710]